One subsystem of iRhto1108C (BioModels MODEL2408140001), a genome-scale metabolic model of an unnamed organism: 1 reaction and 8 genes.
The model assigns no subsystems; reactions are grouped by the KEGG pathway of their KEGG reaction, so a group may be only a fragment of its pathway.

- 2 H+ + NADH + oxygen + salicylate => Catechol + CO2 + H2O + NAD in the peroxisome. Salicylate 1-monooxygenase (EC 1.14.13.1), encoded by rt1970 or rt2557 or rt3875 or rt5198 or rt5285 or rt5815 or rt7337 or rt7373.

Genes: rt1970, rt2557, rt3875, rt5198, rt5285, rt5815, rt7337, rt7373

Subsystem: Naphthalene degradation